SRT1720
Mus musculus, Comparative Toxicogenomics Database, MeSH C525422

SRT1720 results in increased expression of mRNA:
- Gclc, Gpx1, Nfe2l2 (PMID 31077331)
- Hmox1, Nqo1, Sod2 (PMID 24633890)
- Sirt1 (PMID 29134718)

SRT1720 results in increased expression of protein:
- Gclc (PMID 31077331)
- Sirt1 (PMID 29134718)
- Sod2 (PMID 24633890)

SRT1720 results in decreased expression of protein:
- Il6, Tnf (PMID 23062010)

SRT1720 results in increased activity of protein:
- Nfe2l2 (PMID 30114225)
- Sirt1 (PMID 24633890)

SRT1720 results in decreased cleavage of protein:
- Casp3 (PMID 20335659)

SRT1720 results in increased expression of:
- Ptgs2 (PMID 20335659)

SRT1720 affects the activity of protein:
- Stat5b (PMID 30114225)

SRT1720 results in decreased expression of mRNA:
- Ucp2 (PMID 33689947)

Interactions in context:
- HNF1A protein affects the reaction [SRT1720 inhibits the reaction [Oleanolic Acid results in decreased expression of ABCB11 protein]] (PMID 37028458)
- SRT1720 inhibits the reaction [Ethinyl Estradiol results in decreased expression of ABCB11 mRNA] (PMID 27818225)
- SRT1720 inhibits the reaction [Ethinyl Estradiol results in decreased expression of ABCB11 protein] (PMID 27818225)
- SRT1720 inhibits the reaction [Oleanolic Acid results in decreased expression of ABCB11 mRNA] (PMID 37028458)
- SRT1720 inhibits the reaction [Oleanolic Acid results in decreased expression of ABCB11 protein] (PMID 37028458)
- HNF1A protein affects the reaction [SRT1720 inhibits the reaction [Oleanolic Acid results in decreased expression of ABCC2 protein]] (PMID 37028458)
- SRT1720 inhibits the reaction [Ethinyl Estradiol results in decreased expression of ABCC2 mRNA] (PMID 27818225)
- SRT1720 inhibits the reaction [Ethinyl Estradiol results in decreased expression of ABCC2 protein] (PMID 27818225)
- SRT1720 inhibits the reaction [Oleanolic Acid results in decreased expression of ABCC2 mRNA] (PMID 37028458)
- SRT1720 inhibits the reaction [Oleanolic Acid results in decreased expression of ABCC2 protein] (PMID 37028458)
- SRT1720 inhibits the reaction [Sodium Glutamate results in increased expression of ACACA mRNA] (PMID 19724016)
- SRT1720 inhibits the reaction [Sodium Glutamate results in increased expression of ACACA protein] (PMID 19724016)
- SRT1720 inhibits the reaction [Sodium Glutamate results in increased expression of ACADM mRNA] (PMID 19724016)
- SRT1720 inhibits the reaction [FGF2 protein results in increased phosphorylation of AKT1 protein] (PMID 25290095)
- SRT1720 inhibits the reaction [BMP4 protein results in increased expression of VEGFA mRNA] (PMID 24435444)
- SRT1720 inhibits the reaction [BMP4 protein results in increased secretion of VEGFA protein] (PMID 24435444)
- SRT1720 inhibits the reaction [Sodium Fluoride results in increased expression of CASP3 protein] (PMID 30738887)
- SRT1720 inhibits the reaction [Sodium Glutamate results in increased expression of CAT mRNA] (PMID 19724016)
- SRT1720 inhibits the reaction [Sodium Glutamate results in increased expression of CAT protein] (PMID 19724016)
- SRT1720 inhibits the reaction [Sodium Glutamate results in increased expression of CCL2 mRNA] (PMID 19724016)
- SRT1720 inhibits the reaction [Sodium Glutamate results in increased expression of CCL2 protein] (PMID 19724016)
- SRT1720 promotes the reaction [Acetaminophen results in increased expression of CCND1 protein] (PMID 28827156)
- SRT1720 affects the reaction [Sodium Fluoride affects the expression of CDKN1A protein] (PMID 30738887)
- SRT1720 inhibits the reaction [Doxorubicin results in increased expression of COL1A1 protein] (PMID 37030624)
- SRT1720 inhibits the reaction [Sodium Glutamate results in increased expression of CPT1B mRNA] (PMID 19724016)
- SRT1720 inhibits the reaction [Oxygen results in decreased expression of CYBA mRNA] (PMID 35848756)
- SRT1720 inhibits the reaction [Oxygen results in decreased expression of CYBA protein] (PMID 35848756)
- HNF1A protein affects the reaction [SRT1720 inhibits the reaction [Oleanolic Acid results in decreased expression of CYP7A1 protein]] (PMID 37028458)
- SRT1720 inhibits the reaction [Ethinyl Estradiol results in decreased expression of CYP7A1 mRNA] (PMID 27818225)
- SRT1720 inhibits the reaction [Oleanolic Acid results in decreased expression of CYP7A1 mRNA] (PMID 37028458)
- HNF1A protein affects the reaction [SRT1720 inhibits the reaction [Oleanolic Acid results in decreased expression of CYP8B1 protein]] (PMID 37028458)
- SRT1720 inhibits the reaction [Oleanolic Acid results in decreased expression of CYP8B1 mRNA] (PMID 37028458)
- SRT1720 inhibits the reaction [Sodium Glutamate results in increased expression of FASN mRNA] (PMID 19724016)
- SRT1720 inhibits the reaction [Sodium Glutamate results in increased expression of FASN protein] (PMID 19724016)
- SRT1720 inhibits the reaction [FGF2 protein results in increased expression of TNFRSF11B mRNA] (PMID 25290095)
- SRT1720 inhibits the reaction [FGF2 protein results in increased secretion of TNFRSF11B protein] (PMID 25290095)
- FOXO3 protein inhibits the reaction [SRT1720 inhibits the reaction [Tobacco Smoke Pollution results in increased abundance of 4-hydroxy-2-nonenal]] (PMID 24633890)
- FOXO3 protein inhibits the reaction [SRT1720 inhibits the reaction [Tobacco Smoke Pollution results in increased abundance of Malondialdehyde]] (PMID 24633890)
- FOXO3 protein promotes the reaction [SRT1720 results in increased expression of HMOX1 mRNA] (PMID 24633890)
- FOXO3 protein promotes the reaction [SRT1720 results in increased expression of NQO1 mRNA] (PMID 24633890)
- FOXO3 protein promotes the reaction [SRT1720 results in increased expression of SOD2 mRNA] (PMID 24633890)
- FOXO3 protein promotes the reaction [SRT1720 results in increased expression of SOD2 protein] (PMID 24633890)
- SRT1720 promotes the reaction [Resveratrol results in decreased expression of FSHB mRNA] (PMID 21679764)
- SRT1720 inhibits the reaction [Acetaminophen results in increased activity of GPT protein] (PMID 28827156)
- SRT1720 inhibits the reaction [Oleanolic Acid results in increased activity of GPT protein] (PMID 37028458)
- SRT1720 inhibits the reaction [Oxygen results in decreased expression of GPX1 protein] (PMID 35848756)
- SRT1720 inhibits the reaction [Sodium Glutamate results in increased expression of GPX1 mRNA] (PMID 19724016)
- SRT1720 inhibits the reaction [Sodium Glutamate results in increased expression of GPX1 protein] (PMID 19724016)
- SRT1720 inhibits the reaction [Tobacco Smoke Pollution results in decreased expression of HMOX1 mRNA] (PMID 24633890)
- HNF1A protein affects the reaction [SRT1720 inhibits the reaction [Oleanolic Acid results in decreased expression of NR1H4 protein]] (PMID 37028458)
- HNF1A protein promotes the reaction [SRT1720 inhibits the reaction [Ethinyl Estradiol results in decreased expression of NR1H4 mRNA]] (PMID 27818225)
- SRT1720 inhibits the reaction [Ethinyl Estradiol results in decreased expression of HNF1A mRNA] (PMID 27818225)
- SRT1720 inhibits the reaction [Ethinyl Estradiol results in decreased expression of HNF1A protein] (PMID 27818225)
- SRT1720 inhibits the reaction [Ethinyl Estradiol results in increased expression of IL6 mRNA] (PMID 27818225)
- SRT1720 inhibits the reaction [Ethinyl Estradiol results in increased expression of IL6 protein] (PMID 27818225)
- SRT1720 inhibits the reaction [Dinoprost results in increased phosphorylation of MAP2K1 protein] (PMID 24333336)
- SRT1720 inhibits the reaction [Dinoprost results in increased phosphorylation of MAP2K2 protein] (PMID 24333336)
- SRT1720 inhibits the reaction [Dinoprost results in increased phosphorylation of MAPK1 protein] (PMID 24333336)
- SRT1720 inhibits the reaction [Dinoprost results in increased phosphorylation of MAPK3 protein] (PMID 24333336)
- SRT1720 inhibits the reaction [Dinoprost results in increased phosphorylation of MAPK8 protein] (PMID 24333336)
- SRT1720 inhibits the reaction [Dinoprost results in increased phosphorylation of MAPK9 protein] (PMID 24333336)
- SRT1720 inhibits the reaction [Doxorubicin results in increased expression of MMP9 protein] (PMID 37030624)
- SRT1720 results in increased expression of and affects the localization of NFE2L2 protein (PMID 31077331)
- SRT1720 inhibits the reaction [Oxygen results in decreased expression of NOX4 mRNA] (PMID 35848756)
- SRT1720 inhibits the reaction [Oxygen results in decreased expression of NOX4 protein] (PMID 35848756)
- SRT1720 inhibits the reaction [Oxygen results in increased expression of NPPA mRNA] (PMID 35848756)
- SRT1720 inhibits the reaction [Oxygen results in increased expression of NPPB mRNA] (PMID 35848756)
- SRT1720 inhibits the reaction [Tobacco Smoke Pollution results in decreased expression of NQO1 mRNA] (PMID 24633890)
- SRT1720 inhibits the reaction [Oleanolic Acid results in decreased expression of NR0B2 mRNA] (PMID 37028458)
- SRT1720 inhibits the reaction [Ethinyl Estradiol results in decreased expression of NR1H4 mRNA] (PMID 27818225)
- SRT1720 inhibits the reaction [Ethinyl Estradiol results in decreased expression of NR1H4 protein] (PMID 27818225)
- SRT1720 inhibits the reaction [Oleanolic Acid results in decreased expression of NR1H4 mRNA] (PMID 37028458)
- SRT1720 inhibits the reaction [Oleanolic Acid results in decreased expression of NR1H4 protein] (PMID 37028458)
- SRT1720 promotes the reaction [Acetaminophen results in increased expression of PCNA protein] (PMID 28827156)
- SRT1720 affects the reaction [Acetaminophen affects the expression of PPARGC1A protein] (PMID 28827156)
- SRT1720 inhibits the reaction [Sodium Glutamate results in increased acetylation of PPARGC1A protein] (PMID 19724016)
- SRT1720 promotes the reaction [Sodium Glutamate results in increased expression of PPARGC1A protein] (PMID 19724016)
- SRT1720 inhibits the reaction [Dinoprost results in increased expression of RAF1 protein modified form] (PMID 24333336)
- SRT1720 inhibits the reaction [Oleanolic Acid results in decreased expression of SIRT1 protein] (PMID 37028458)
- SRT1720 promotes the reaction [STK11 protein binds to SIRT1 protein] (PMID 34216621)
- SRT1720 inhibits the reaction [Ethinyl Estradiol results in decreased expression of SLC10A1 mRNA] (PMID 27818225)
- SRT1720 inhibits the reaction [Ethinyl Estradiol results in decreased expression of SLCO1B2 mRNA] (PMID 27818225)
- SRT1720 inhibits the reaction [Oxygen results in decreased expression of SOD1 protein] (PMID 35848756)
- SRT1720 inhibits the reaction [Sodium Glutamate results in increased expression of SOD1 mRNA] (PMID 19724016)
- SRT1720 inhibits the reaction [Sodium Glutamate results in increased expression of SOD1 protein] (PMID 19724016)
- SRT1720 inhibits the reaction [Oxygen results in decreased expression of SOD2 mRNA] (PMID 35848756)
- SRT1720 inhibits the reaction [Oxygen results in decreased expression of SOD2 protein] (PMID 35848756)
- SRT1720 inhibits the reaction [Tobacco Smoke Pollution results in decreased expression of SOD2 mRNA] (PMID 24633890)
- SRT1720 inhibits the reaction [Tobacco Smoke Pollution results in decreased expression of SOD2 protein] (PMID 24633890)
- SRT1720 inhibits the reaction [Sodium Glutamate results in increased expression of SREBF1 mRNA] (PMID 19724016)
- SRT1720 inhibits the reaction [Sodium Glutamate results in increased expression of SREBF1 protein] (PMID 19724016)
- SRT1720 inhibits the reaction [Ethinyl Estradiol results in decreased expression of SULT2A1 mRNA] (PMID 27818225)
- SRT1720 inhibits the reaction [Doxorubicin results in increased expression of TGFB1 protein] (PMID 37030624)
- SRT1720 inhibits the reaction [Ethinyl Estradiol results in increased expression of TNF mRNA] (PMID 27818225)
- SRT1720 inhibits the reaction [Ethinyl Estradiol results in increased expression of TNF protein] (PMID 27818225)
- SRT1720 inhibits the reaction [Sodium Glutamate results in increased expression of TNF mRNA] (PMID 19724016)
- SRT1720 inhibits the reaction [Sodium Glutamate results in increased expression of TNF protein] (PMID 19724016)
- SRT1720 inhibits the reaction [Alprostadil results in increased secretion of TNFRSF11B protein] (PMID 25677506)
- SRT1720 inhibits the reaction [Dinoprost results in increased expression of and results in increased secretion of TNFRSF11B protein] (PMID 24333336)
- SRT1720 inhibits the reaction [Prostaglandin D2 results in increased expression of TNFRSF11B mRNA] (PMID 24813642)
- SRT1720 inhibits the reaction [Prostaglandin D2 results in increased secretion of TNFRSF11B protein] (PMID 24813642)
- SRT1720 inhibits the reaction [Sodium Fluoride results in increased acetylation of TRP53 protein] (PMID 30738887)
- perfluorooctane sulfonic acid inhibits the reaction [SRT1720 results in decreased expression of UCP2 mRNA] (PMID 33689947)

Effects on cell and tissue processes:
- SRT1720 inhibits the reaction [Oleanolic Acid results in increased alkaline phosphatase activity], in Serum (PMID 37028458)
- SRT1720 results in decreased apoptotic process, in Kidney Medulla (PMID 20335659)
- [SRT1720 co-treated with Acetaminophen] affects ATP hydrolysis activity, in Liver, Mitochondria (PMID 28827156)
- SRT1720 inhibits the reaction [Sodium Glutamate results in increased cholesterol biosynthetic process], in Serum (PMID 19724016)
- SRT1720 inhibits the reaction [Doxorubicin results in increased collagen fibril organization], in Myocardium (PMID 37030624)
- SRT1720 inhibits the reaction [[Sodium Fluoride results in increased negative regulation of mitotic cell cycle] which results in decreased G0 to G1 transition], in Bone and Bones, Osteoblasts, Cell Line (PMID 30738887)
- SRT1720 inhibits the reaction [tert-Butyl Alcohol results in increased glutathione metabolic process], in Hippocampus, Neurons, Cell Line (PMID 29134718)
- SRT1720 inhibits the reaction [[tert-Butyl Alcohol results in increased glutathione metabolic process] which results in decreased abundance of Glutathione], in Hippocampus, Neurons, Cell Line (PMID 29134718)
- SRT1720 inhibits the reaction [[tert-Butyl Alcohol results in increased glutathione metabolic process] which results in increased abundance of Glutathione Disulfide], in Hippocampus, Neurons, Cell Line (PMID 29134718)
- SRT1720 results in increased glutathione metabolic process, in Hippocampus, Neurons, Cell Line (PMID 29134718)
- [SRT1720 results in increased glutathione metabolic process] which results in decreased abundance of Glutathione Disulfide, in Hippocampus, Neurons, Cell Line (PMID 29134718)
- [SRT1720 results in increased glutathione metabolic process] which results in increased abundance of Glutathione, in Hippocampus, Neurons, Cell Line (PMID 29134718)
- SRT1720 inhibits the reaction [Oleanolic Acid results in increased L-aspartate:2-oxoglutarate aminotransferase activity], in Serum (PMID 37028458)
- SRT1720 inhibits the reaction [Sodium Glutamate results in increased lipid droplet formation], in Liver (PMID 19724016)
- SRT1720 inhibits the reaction [tert-Butyl Alcohol results in increased lipid oxidation], in Hippocampus, Neurons, Cell Line (PMID 29134718)
- SRT1720 inhibits the reaction [[tert-Butyl Alcohol results in increased lipid oxidation] which results in increased abundance of Malondialdehyde], in Hippocampus, Neurons, Cell Line (PMID 29134718)
- SRT1720 inhibits the reaction [Tobacco Smoke Pollution results in increased lipid oxidation], in Lung (PMID 24633890)
- SRT1720 inhibits the reaction [Oxygen results in increased membrane lipid catabolic process], in Heart (PMID 35848756)
- SRT1720 inhibits the reaction [[Sodium Fluoride results in increased negative regulation of mitotic cell cycle] which results in decreased mitotic G2 phase], in Bone and Bones, Osteoblasts, Cell Line (PMID 30738887)
- SRT1720 inhibits the reaction [Acetaminophen results in increased necrotic cell death], in Liver (PMID 28827156)
- SRT1720 results in increased negative regulation of cytokine production involved in inflammatory response, in Spleen, Cells (PMID 23062010)
- SRT1720 results in increased negative regulation of inflammatory response to antigenic stimulus, in Lung (PMID 23062010)
- SRT1720 inhibits the reaction [tert-Butyl Alcohol results in increased negative regulation of superoxide dismutase activity], in Hippocampus, Neurons, Cell Line (PMID 29134718)
- SRT1720 results in increased negative regulation of superoxide dismutase activity, in Hippocampus, Neurons, Cell Line (PMID 29134718)
- SRT1720 inhibits the reaction [Ethinyl Estradiol results in increased positive regulation of cellular extravasation], in Liver (PMID 27818225)
- SRT1720 inhibits the reaction [Tobacco Smoke Pollution results in decreased positive regulation of cellular response to oxidative stress], in Lung (PMID 24633890)
- SRT1720 results in increased positive regulation of cellular response to oxidative stress, in Lung (PMID 24633890)
- SRT1720 inhibits the reaction [Dinoprost results in increased positive regulation of p38MAPK cascade], in Osteoblasts, Cell Line (PMID 24333336)
- SRT1720 inhibits the reaction [tert-Butyl Alcohol results in increased positive regulation of reactive oxygen species biosynthetic process], in Hippocampus, Neurons, Cell Line (PMID 29134718)
- SRT1720 inhibits the reaction [Tobacco Smoke Pollution results in increased protein oxidation], in Lung (PMID 24633890)
- SRT1720 inhibits the reaction [Sodium Fluoride results in increased reactive oxygen species biosynthetic process], in Bone and Bones, Osteoblasts, Cell Line, Intracellular Space (PMID 30738887)
- SRT1720 inhibits the reaction [Oxygen results in increased superoxide anion generation], in Heart (PMID 35848756)
- SRT1720 inhibits the reaction [Sodium Glutamate results in increased triglyceride biosynthetic process], in Liver (PMID 19724016)
- SRT1720 inhibits the reaction [Sodium Glutamate results in increased triglyceride biosynthetic process], in Serum (PMID 19724016)
- [SRT1720 co-treated with Acetaminophen] affects ubiquinol-cytochrome-c reductase activity, in Liver, Mitochondria (PMID 28827156)
